# Ceftazidime Drug Metabolism Action Pathway (SMP0142895, PW144563)

Organism: Homo sapiens
Category: Metabolite Pathway / Drug Action

## Compounds and other labels in the diagram
Ceftazidime